Regulon: mgtE regulon
Species: Pseudomonas aeruginosa PAO1
Database: Abasy Atlas
Regulator gene: PA0913, Mg transporter MgtE

Activated targets (1):
- gacS (PA0928), sensor/response regulator hybrid: strong evidence

Repressed targets (1):
- exsA (PA1713), transcriptional regulator ExsA: strong evidence
